The Tambjamine-containing Lipophilic Anioin Carrier (T-LAC) Family (TC 2.B.116)
============================================================

Transporter Classification Database family. Class 2: Electrochemical Potential-driven Transporters; subclass 2.B: Nonribosomally synthesized porters.

The Tambjamine-containing Lipophilic Anioin Carrier (T-LAC) Family Six novel click-tambjamines (1-6) bearing an alkyl chain of varying lengths linked to the imine moiety have been formulated in nanostructured lipid carriers (NLCs) to evaluate their transmembrane anion transport activities, both when free (i.e., not encapsulated) and nanoformulated (Alonso-Carrillo et al. 2023). Nanostructured lipid carriers (NLCs) are an example of drug delivery systems (DDSs) that stand out because of their versatility. Alonso-Carrillo et al. 2023 showed that NLCs can be used to efficiently formulate highly lipophilic anionophores, and experiments conducted in model liposomes revealed that these formulations are adequate to deliver anionophores without compromising their transport activity.